EC 1.1.1.207: (-)-menthol dehydrogenase (BRENDA)
Synonyms: (-)-menthone:(3R)-menthol reductase, dehydrogenase, menthol, menthone:(-)-menthol reductase, MMR, monoterpenoid dehydrogenase
KEGG pathways: Biosynthesis of secondary metabolites; Monoterpenoid biosynthesis
MetaCyc pathways: menthol biosynthesis

Protein in Mentha x piperita: peppermint [Kjonaas 1982, Croteau 1982]; cv. Black Mitchum [Davis 2005]; Q5CAF4 [Toogood 2015]; studied in [Rahimi 2017]; A0A1S5R238, A0A1S5R263, Q5CAF4 (A0A1S5R238: isoform MD2; A0A1S5R263: isoform MD1; Q5CAF4: isoform MD3) [Akhtar 2017]
Natural substrates and products in Mentha x piperita: (1R)-menthone + NADPH + H+ -> (1R)-menthol + NADP+ [Kjonaas 1982, Croteau 1982]; (+)-isomenthone + NADPH -> (+)-neoisomenthol + NADP+ [Davis 2005]; (-)-menthone + NADPH -> (3R)-menthol + NADP+ [Davis 2005]; primary monoterpene biosynthesis pathway, overview [Davis 2005]; (-)-menthone + NADPH + H+ <=> (-)-menthol + NADP+ (menthone reduction is the physiological reaction of enzyme MMR) [Toogood 2015]
Substrates and products in Mentha x piperita: (-)-menthone + NADPH -> (3R)-menthol + NADP+ [Kjonaas 1982]; (1R)-menthone + NADPH + H+ -> (1R)-menthol + NADP+ (ir) [Kjonaas 1982]; d-isomenthone + NADPH -> d-neoisomenthol + NADP+ [Kjonaas 1982, Croteau 1982]; (-)-menthone + NADPH => (3R)-menthol + NADP+ (product: (3R)-menthol is the main product, product determination by gas chromatography, overview) [Davis 2005]; monoterpenol is no substrate [Davis 2005]; (-)-menthone + NADPH + H+ <=> (-)-menthol + NADP+ [Toogood 2015, Akhtar 2017]; (2R,5R)-isomenthone + NADPH + H+ <=> (-)-menthol + NADP+ [Toogood 2015]; (2S,5R)-menthone + NADPH + H+ <=> (-)-menthol + NADP+ [Toogood 2015]; enzyme MMR has a preference for menthol over neomenthol from menthone and neoisomenthol over isomenthol with isomenthone [Toogood 2015]; (-)-menthol + NADP+ <=> (-)-menthone + NADPH + H+ [Akhtar 2017]
Cofactors in Mentha x piperita: NADPH (NADH far less effective) [Kjonaas 1982]; NADPH [Davis 2005, Toogood 2015]; NADP+ [Toogood 2015]
Inhibitors (-) in Mentha x piperita: Hg2+ (almost complete inhibition at 0.25 mM) [Kjonaas 1982]; iodoacetamide (almost complete inhibition at 0.25 mM) [Kjonaas 1982]; N-ethylmaleimide (almost complete inhibition at 0.25 mM) [Kjonaas 1982]; p-hydroxymercuribenzoate (almost complete inhibition at 0.05 mM) [Kjonaas 1982]
KM in Mentha x piperita: 0.015 mM for NADPH [Kjonaas 1982]; 0.25 mM for (-)-menthone [Kjonaas 1982]; 0.00012 mM for NADPH (pH 7.0, 31°C, recombinant enzyme) [Davis 2005]; 0.003 mM for (-)-menthone (pH 7.0, 31°C, recombinant enzyme) [Davis 2005]; 0.041 mM for (+)-isomenthone (pH 7.0, 31°C, recombinant enzyme) [Davis 2005]; 0.0115 mM for (-)-menthone (pH 7, 30°C) [Akhtar 2017]; 0.0179 mM for (-)-menthol (pH 7, 30°C) [Akhtar 2017]; 0.0185 mM for (-)-menthol (pH 7, 30°C) [Akhtar 2017]; 0.0385 mM for (-)-menthol (pH 7, 30°C) [Akhtar 2017]; 0.149 mM for (-)-menthone (pH 7, 30°C) [Akhtar 2017]; 0.452 mM for (-)-menthone (pH 7, 30°C) [Akhtar 2017]
kcat in Mentha x piperita: 0.6 s-1 for NADPH (pH 7.0, 31°C, recombinant enzyme) [Davis 2005]; 0.6 s-1 for (-)-menthone (pH 7.0, 31°C, recombinant enzyme) [Davis 2005]; 1.63 s-1 for (2S,5R)-menthone (recombinant His6-tagged enzyme, pH 7.0, 30°C) [Toogood 2015]; 2 s-1 for (2R,5R)-isomenthone (recombinant His6-tagged enzyme, pH 7.0, 30°C) [Toogood 2015]; 16.6 s-1 for (-)-menthol (pH 7, 30°C) [Akhtar 2017]; 17.8 s-1 for (-)-menthol (pH 7, 30°C) [Akhtar 2017]; 18.6 s-1 for (-)-menthol (pH 7, 30°C) [Akhtar 2017]; 89.6 s-1 for (-)-menthone (pH 7, 30°C) [Akhtar 2017]; 158.2 s-1 for (-)-menthone (pH 7, 30°C) [Akhtar 2017]; 2588 s-1 for (-)-menthone (pH 7, 30°C) [Akhtar 2017]
kcat/KM in Mentha x piperita: 480 mM-1 s-1 for (-)-menthol (pH 7, 30°C) [Akhtar 2017]; 910 mM-1 s-1 for (-)-menthol (pH 7, 30°C) [Akhtar 2017]; 990 mM-1 s-1 for (-)-menthol (pH 7, 30°C) [Akhtar 2017]; 1060 mM-1 s-1 for (-)-menthone (pH 7, 30°C) [Akhtar 2017]; 5720 mM-1 s-1 for (-)-menthone (pH 7, 30°C) [Akhtar 2017]; 7660 mM-1 s-1 for (-)-menthone (pH 7, 30°C) [Akhtar 2017]
Function in Mentha x piperita: metabolism (the enzyme is involved in menthol biosynthesis in the peppermint pathway, overview) [Toogood 2015]
Expression in Mentha x piperita: down-regulated (water stress decreases the gene expression levels of pulegone reductase and menthol dehydrogenase) [Rahimi 2017]
Source tissue in Mentha x piperita: leaf (epidermis) [Croteau 1982]; leaf [Davis 2005]; oil gland secretory cell [Davis 2005]
Variants in Mentha x piperita: development of a one-pot (bio)synthesis of (1R,2S,5R)-(-)-menthol and (1S,2S,5R)-(+)-neomenthol from pulegone, using recombinant Escherichia coli extracts that contain the biosynthetic genes for an ene-reductase NtDBR from Nicotiana tabacum and two menthone dehydrogenases, MMR and MNMR from Mentha piperita, a modular engineering strategy to improve the final production level. Multigene-construct-derived enzyme mixtures production of menthone, isomenthone, menthol, and neomenthol, but no or poor production of neoisomenthol and isomenthol, overview [Toogood 2015]
Subunits in Mentha x piperita: x * 34070, amino acid sequence calculation [Davis 2005]; x * 31095, calculated from sequence [Akhtar 2017]; x * 34070, calculated from sequence [Akhtar 2017]; x * 34590, calculated from sequence [Akhtar 2017]
Molecular weight in Mentha x piperita: 35000 Da (gel filtration) [Kjonaas 1982]; 34070 Da (x * 34070, amino acid sequence calculation) [Davis 2005]
pH optimum in Mentha x piperita: 7.5 ((-)-menthone + NADPH) [Kjonaas 1982]; 7 [Davis 2005]; 7 (assay at) [Toogood 2015]
pH range in Mentha x piperita: 4.5-8.5 (50% of maximal activity at pH 4.5 and pH 8.5) [Davis 2005]
Temperature optimum in Mentha x piperita: 31 °C (assay at) [Davis 2005]; 30 °C (assay at) [Toogood 2015]
Cloning in Mentha x piperita: DNA and amino acid sequence determination and analysis, expression in Escherichia coli [Davis 2005]; recombinant expression of codon-optimized, C-terminally His6-tagged enzyme in Escherichia coli strain BL21(DE3)pLysS, recombinant expression of three multigene constructs: (i) NtDBR-His6-SD-MMRHis6-SD-His6-MNMR (DMN), (ii) NtDBR-His6-SD-MMRHis6 (DM), and (iii) NtDBR-His6-SD-His6-MNMR in Escherichia coli strain NiCO2(DE3), optimization of multigene expression [Toogood 2015]; expression in Escherichia coli [Akhtar 2017]
Purification in Mentha x piperita: recombinant enzyme partially [Davis 2005]; recombinant His6-tagged enzyme from Escherichia coli strain NiCO2(DE3) by nickel affinity chromatography and gel filtration [Toogood 2015]
Application in Mentha x piperita: synthesis (the enzyme is useful, together with menthone:(+)-neomenthol reductase (EC 1.1.1.208), for production of (1R,2S,5R)-(-)-menthol and (1S,2S,5R)-(+)-neomenthol from pulegone, development of a one-pot synthesis method, overview. Menthol isomers, (1R,2S,5R)-(-)-menthol, (1R,2S,5S)-(+)-isomenthol, (1S,2S,5R)-(+)-neomenthol, and (1R,2R,5R)-(+)-neoisomenthol, and carvone are used as additives in oral hygiene products and flavors in food and beverages, or cosmetics) [Toogood 2015]; agriculture (water stress decreases the gene expression levels of pulegone reductase and menthol dehydrogenase, but increases the expression of trans-isopiperitenol dehydrogenase, isopiperitenone reductase and menthofuran synthase. The most of essential oil components (menthol, menthofuran, and plugene) are positively correlated with genes expression. Drought stress induces increasing contents of pulegone and menthofuran and reduces menthol percentages) [Rahimi 2017]
Names used in Mentha x piperita: (-)-menthone:(3R)-menthol reductase [Davis 2005]; MMR [Davis 2005, Toogood 2015]; menthone:(-)-menthol reductase [Toogood 2015]

Protein in Mentha arvensis: studied in [Bose 2013]; A0A1S5R240, A0A1S5R243, A0A1S5R244 (A0A1S5R240: isoform MD3; A0A1S5R243: isoform MD2; A0A1S5R244: isoform MD1) [Akhtar 2017]
Substrates and products in Mentha arvensis: (-)-menthol + NADP+ <=> (-)-menthone + NADPH + H+ [Akhtar 2017]; (-)-menthone + NADPH + H+ <=> (-)-menthol + NADP+ [Akhtar 2017]
KM in Mentha arvensis: 0.0152 mM for (-)-menthol (pH 7, 30°C) [Akhtar 2017]; 0.02 mM for (-)-menthol (pH 7, 30°C) [Akhtar 2017]; 0.0233 mM for (-)-menthone (pH 7, 30°C) [Akhtar 2017]; 0.024 mM for (-)-menthone (pH 7, 30°C) [Akhtar 2017]; 0.0273 mM for (-)-menthol (pH 7, 30°C) [Akhtar 2017]; 0.0467 mM for (-)-menthone (pH 7, 30°C) [Akhtar 2017]
kcat in Mentha arvensis: 12.4 s-1 for (-)-menthol (pH 7, 30°C) [Akhtar 2017]; 23.2 s-1 for (-)-menthol (pH 7, 30°C) [Akhtar 2017]; 46.8 s-1 for (-)-menthone (pH 7, 30°C) [Akhtar 2017]; 63.33 s-1 for (-)-menthol (pH 7, 30°C) [Akhtar 2017]; 88.5 s-1 for (-)-menthone (pH 7, 30°C) [Akhtar 2017]; 95.9 s-1 for (-)-menthone (pH 7, 30°C) [Akhtar 2017]
kcat/KM in Mentha arvensis: 820 mM-1 s-1 for (-)-menthol (pH 7, 30°C) [Akhtar 2017]; 880 mM-1 s-1 for (-)-menthol (pH 7, 30°C) [Akhtar 2017]; 1000 mM-1 s-1 for (-)-menthone (pH 7, 30°C) [Akhtar 2017]; 3150 mM-1 s-1 for (-)-menthol (pH 7, 30°C) [Akhtar 2017]; 3690 mM-1 s-1 for (-)-menthone (pH 7, 30°C) [Akhtar 2017]; 4130 mM-1 s-1 for (-)-menthone (pH 7, 30°C) [Akhtar 2017]
Expression in Mentha arvensis: up-regulated (transcript level of menthol dehydrogenase/menthone reductase is highly upregulated in plants treated with calliterpenone, leading to increased content of menthone and menthol in oil) [Bose 2013]
Subunits in Mentha arvensis: x * 16920, calculated from sequence [Akhtar 2017]; x * 27710, calculated from sequence [Akhtar 2017]; x * 34375, calculated from sequence [Akhtar 2017]
Cloning in Mentha arvensis: expression in Escherichia coli [Akhtar 2017]
Application in Mentha arvensis: agriculture (transcript level of menthol dehydrogenase/menthone reductase is highly upregulated in plants treated with calliterpenone, leading to increased content of menthone and menthol in oil) [Bose 2013]

References:
[Kjonaas 1982] Kjonaas, R.; Martinkus-Taylor, C.; Croteau, R. Metabolism of monoterpenes: Conversion of l-menthone tol-menthole and d-neomenthol by stereospecific dehydrogenases from peppermint (Mentha piperita) leaves (1982), Plant Physiol., 69, 1013-1017.
[Croteau 1982] Croteau, R.; Winters, J.N. Demonstration of the intercellular compartmentation of l-menthone metabolism in peppermint (Mentha piperita) leaves (1982), Plant Physiol., 69, 975-977.
[Davis 2005] Davis, E.M.; Ringer, K.L.; McConkey, M.E.; Croteau, R. Monoterpene metabolism. Cloning, expression, and characterization of menthone reductases from peppermint (2005), Plant Physiol., 137, 873-881.
[Bose 2013] Bose, S.K.; Yadav, R.K.; Mishra, S.; Sangwan, R.S.; Singh, A.K.; Mishra, B.; Srivastava, A.K.; Sangwan, N.S. Effect of gibberellic acid and calliterpenone on plant growth attributes, trichomes, essential oil biosynthesis and pathway gene expression in differential manner in Mentha arvensis L (2013), Plant Physiol. Biochem., 66, 150-158.
[Toogood 2015] Toogood, H.; Cheallaigh, A.; Tait, S.; Mansell, D.; Jervis, A.; Lygidakis, A.; Humphreys, L.; Takano, E.; Gardiner, J.; Scrutton, N. Enzymatic menthol production: one-pot approach using engineered Escherichia coli (2015), ACS Synth. Biol., 4, 1112-1123.
[Rahimi 2017] Rahimi, Y.; Taleei, A.; Ranjbar, M. Changes in the expression of key genes involved in the biosynthesis of menthol and menthofuran in Mentha piperita L. under drought stress (2017), Acta Physiol. Plant., 39, 203 .
[Akhtar 2017] Akhtar, M.; Qamar, N.; Yadav, P.; Kulkarni, P.; Kumar, A.; Shasany, A. Comparative glandular trichome transcriptome-based gene characterization reveals reasons for differential (-)-menthol biosynthesis in Mentha species (2017), Physiol. Plant., 160, 128-141 .